Organism: Escherichia coli K-12
Cofactors: Magnesium
EC: 3.1.3.7

## Function
Involved in magnesium ion binding. Converts 3'(2')-phosphoadenosine 5'-phosphate (PAP) to AMP. May also convert adenosine 3'-phosphate 5'-phosphosulfate (PAPS) to adenosine 5'-phosphosulfate (APS). Has 10000-fold lower activity towards inositol 1,4-bisphosphate (Ins(1,4)P2).

## Reactions catalysed
Phosphoadenosine phosphosulfate + Water <=> Phosphate + Adenosine phosphosulfate

Enzyme or complex: phosphoadenylate 3'-nucleotidase (3'(2'),5'-bisphosphate nucleotidase cysQ, cysQ, UniProt P22255)